Regulator: PIM3
Type: protein
Organism: Homo sapiens
Identifier: Q86V86
Protein name: Serine/threonine-protein kinase pim-3

Targets:
1. PIM3 up-regulates the quantity of CXCR4 by phosphorylation at Ser339. PMID 26075720
2. PIM3 up-regulates the activity of NFATC1 by phosphorylation. PMID 31730483
3. PIM3 up-regulates the activity of PSMD2 by phosphorylation at Ser361. PMID 31843888
4. PIM3 down-regulates the activity of BAD by phosphorylation at Ser118, Ser75, Ser99. PMID 16403219